ponatinib-resistant FLT3 mutants

Organism: Homo sapiens
Source: Reactome R-HSA-9702614

Part of: Drug resistance of FLT3 mutants

Ponatinib is a first generation tyrosine kinase inhibitor with activity against a broad range of receptor tyrosine kinases, including FLT3 (reviewed Pemmeraju et al, 2014; Kazi and Roonstrand, 2019). This pathway describes FLT3 mutants that are resistant to inhibition by ponatinib.
PMID: 31066629, 24749672

Steps:

1. ponatinib-resistant FLT3 mutants don't bind ponatinib
The following FLT3 mutants are resistant to inhibition by ponatinib:
FLT3 D835A (Nguyen et al, 2017)
FLT3 D835F (Smith et al, 2012; 2013; 2015)
FLT3 D835H (Smith et al, 2015)
FLT3 D835V (Smith et al, 2012; 2013; 2015)
FLT3 D835Y (Nguyen et al, 2017; Smith et al, 2012; 2013; 2015)
Failed reaction: it does not take place, and no products form. Normal inputs: AP24534 [cytosol] + ponatinib-resistant FLT3 mutants [plasma membrane]
Where:
  AP24534 = ponatinib [Guide to Pharmacology:5890]
  ponatinib-resistant FLT3 mutants = any of FLT3 D835A, FLT3 D835F, FLT3 D835H, FLT3 D835V, FLT3 D835Y
PMID: 22504184, 26108694, 23430109, 28077790

Genes (1): FLT3